Organism: Homo sapiens

Regulation collected from pathway and interaction resources:
- OBP2A (Odorant-binding protein 2a) acts on [this gene product] [CellTalkDB, Cellinker, Fantom5, HPRD, Ramilowski2015, iTALK; PMID 12379593]

Intercellular roles and location: cell surface, extracellular, plasma membrane, plasma membrane transmembrane, receptor, transmembrane

Target: OR1G1
Identifier: P47890
Protein name: Olfactory receptor 1G1